Ligand: neuropeptide B-29
Type: peptide

Targets:
NPBW1 receptor [NPBWR1] (agonist, full agonist; pIC50 9.5; human; PMID 12118011)
NPBW2 receptor [NPBWR2] (agonist, full agonist; pIC50 9.0; human; PMID 12401809)